MNXR202121: reaction in the MetaNetX namespace

Reaction: L-glutamate (MNXM741173) [side 1] + N-acetyl-L-cysteine (MNXM98606) [side 2] = L-glutamate (MNXM741173) [side 2] + N-acetyl-L-cysteine (MNXM98606) [side 1]
Mass and charge balanced. Transport between compartments.

The same reaction in each source database:
- Rhea 74567: N-acetyl-L-cysteine(out) + L-glutamate(in) = N-acetyl-L-cysteine(in) + L-glutamate(out)
